Fatty acid biosynthesis in Natranaerobius thermophilus (strain ATCC BAA-1301 / DSM 18059 / JW/NM-WN-LF)

Class: Lipid metabolism

Member: Acyl carrier protein, gene acpP (Nther_1361), UniProt B2A2M9
  Location: Cytoplasm
  Function: Carrier of the growing fatty acid chain in fatty acid biosynthesis.
  Evidence for the pathway: by sequence model
Member: Beta-ketoacyl-[acyl-carrier-protein] synthase III, gene fabH (Nther_1357), UniProt B2A2M5, EC 2.3.1.180
  malonyl-[ACP] + acetyl-CoA + H(+) = 3-oxobutanoyl-[ACP] + CO2 + CoA [RHEA:12080]
  Location: Cytoplasm
  Function: Catalyzes the condensation reaction of fatty acid synthesis by the addition to an acyl acceptor of two carbons from malonyl-ACP. Catalyzes the first condensation reaction which initiates fatty acid synthesis and may therefore play a role in governing the total rate of fatty acid production. Possesses both acetoacetyl-ACP synthase and acetyl transacylase activities. Its substrate specificity determines the biosynthesis of branched-chain and/or straight-chain of fatty acids.
  Evidence for the pathway: by sequence model
